Caption: Various T cell subsets development with metabolic reprogramming status. There are five metabolic profile categories: the pentose phosphate pathway, glutaminolysis, aerobic glycolysis, oxidative phosphorylation (OXPHOS), and fatty acid oxidation (FAO). Different T cell subsets alter their metabolic status at different developmental stages. Double negative (DN) cells are the initial stage of thymocytes. These cells will mainly use aerobic glycolysis during proliferation. In later stages of thymocyte development, double-positive (DP) cells and single CD4 or CD8 T cells mature and prepare to migrate through the bloodstream to the secondary organs. During this stage, the matured thymocytes preferentially utilize OXPHOS and FAO to meet their metabolic needs. Naive T cells in spleens and LNs continue in quiescence as thymocytes to minimize energy consumption. Once encountering antigens, T cells activate and proliferate to face foreign assailants. In order to combat foreign pathogens, effector T cells transition their metabolism from OXPHOS to aerobic glycolysis. T cells will progress into the differentiation stage where there are multiple T-cell subsets, such as T helper 1 (Th1), T helper 2 (Th2), T helper 9 (Th9), T helper 17 (Th17), regulatory T (Treg), and T follicular B helper (Tfh) cells. Although all T cell subsets utilize aerobic glycolysis, the varying subsets employ different metabolic processes. Th17 can utilize glutaminolysis and both Th1 and Tfh can conduct OXPHOS in addition to aerobic glycolysis. Memory T cells exhibited both OXPHOS and FAO to maintain their function.
Paper: Metabolic Reprogramming and Reactive Oxygen Species in T Cell Immunity. Hao-Yun Peng, et al. Front Immunol. 2021;12:652687. PMC8044852, F1
Pathway figure: Various T cell subsets development with metabolic reprogramming status
